CTP biosynthesis via de novo pathway in Mycolicibacterium vanbaalenii (strain DSM 7251 / JCM 13017 / BCRC 16820 / KCTC 9966 / NRRL B-24157 / PYR-1) (Mycobacterium vanbaalenii)

Class: Pyrimidine metabolism

Sub-pathway: UDP from UMP (UMPK route)
Step 1 of 1: Uridylate kinase, gene pyrH (Mvan_2220), UniProt A1T784, EC 2.7.4.22
  UMP + ATP = UDP + ADP [RHEA:24400]
  Regulation: Inhibited by UTP.
  Location: Cytoplasm
  Function: Catalyzes the reversible phosphorylation of UMP to UDP.
  Evidence for the pathway: by sequence model

Sub-pathway: CTP from UDP
Step 2 of 2: CTP synthase, gene pyrG (Mvan_3283), UniProt A1TA81, EC 6.3.4.2
  UTP + L-glutamine + ATP + H2O = CTP + L-glutamate + ADP + phosphate + 2 H(+) [RHEA:26426]
  L-glutamine + H2O = L-glutamate + NH4(+) [RHEA:15889]
  UTP + NH4(+) + ATP = CTP + ADP + phosphate + 2 H(+) [RHEA:16597]
  Regulation: Allosterically activated by GTP, when glutamine is the substrate; GTP has no effect on the reaction when ammonia is the substrate. The allosteric effector GTP functions by stabilizing the protein conformation that binds the tetrahedral intermediate(s) formed during glutamine hydrolysis. Inhibited by the product CTP, via allosteric rather than competitive inhibition.
  Function: Catalyzes the ATP-dependent amination of UTP to CTP with either L-glutamine or ammonia as the source of nitrogen. Regulates intracellular CTP levels through interactions with the four ribonucleotide triphosphates.
  Evidence for the pathway: by sequence model
